Dietary Fats (part 17 of 22)
Rattus norvegicus, Comparative Toxicogenomics Database, MeSH D004041

- Cadmium promotes the reaction [[Dietary Fats affects lipid metabolic process] which results in increased abundance of Cholesterol], in Serum (PMID 39142430)
- Cadmium promotes the reaction [[Dietary Fats affects lipid metabolic process] which results in increased abundance of Cholesterol], in Liver (PMID 39142430)
- Cadmium promotes the reaction [[Dietary Fats affects lipid metabolic process] which results in increased abundance of Cholesterol, LDL], in Serum (PMID 39142430)
- Cadmium promotes the reaction [[Dietary Fats affects lipid metabolic process] which results in increased abundance of Cholesterol, VLDL], in Serum (PMID 39142430)
- Cadmium promotes the reaction [[Dietary Fats affects lipid metabolic process] which results in increased abundance of Triglycerides], in Liver (PMID 39142430)
- Dietary Fats affects lipid metabolic process, in Serum (PMID 39142430)
- Dietary Fats affects lipid metabolic process, in Liver (PMID 39142430)
- [Dietary Fats affects lipid metabolic process] which results in decreased abundance of Cholesterol, HDL, in Serum (PMID 39142430)
- [Dietary Fats affects lipid metabolic process] which results in increased abundance of Cholesterol, in Serum (PMID 39142430)
- [Dietary Fats affects lipid metabolic process] which results in increased abundance of Cholesterol, in Liver (PMID 39142430)
- [Dietary Fats affects lipid metabolic process] which results in increased abundance of Cholesterol, LDL, in Serum (PMID 39142430)
- [Dietary Fats affects lipid metabolic process] which results in increased abundance of Cholesterol, VLDL, in Serum (PMID 39142430)
- [Dietary Fats affects lipid metabolic process] which results in increased abundance of Triglycerides, in Serum (PMID 39142430)
- [Dietary Fats affects lipid metabolic process] which results in increased abundance of Triglycerides, in Liver (PMID 39142430)
- 3,3',5',5,7-pentahydroflavanone inhibits the reaction [Dietary Fats results in increased lipid oxidation], in Serum (PMID 30372826)
- 3,3',5',5,7-pentahydroflavanone inhibits the reaction [[Dietary Fats results in increased lipid oxidation] which results in increased abundance of Thiobarbituric Acid Reactive Substances], in Serum (PMID 30372826)
- agomelatine inhibits the reaction [Dietary Fats results in increased lipid oxidation], in Kidney (PMID 34081941)
- agomelatine inhibits the reaction [[Dietary Fats results in increased lipid oxidation] which results in increased abundance of Malondialdehyde], in Kidney (PMID 34081941)
- aromadedrin inhibits the reaction [Dietary Fats results in increased lipid oxidation], in Serum (PMID 30372826)
- aromadedrin inhibits the reaction [[Dietary Fats results in increased lipid oxidation] which results in increased abundance of Thiobarbituric Acid Reactive Substances], in Serum (PMID 30372826)
- aromadendrin 3-O-beta-D-glucopyranoside inhibits the reaction [Dietary Fats results in increased lipid oxidation], in Serum (PMID 30372826)
- aromadendrin 3-O-beta-D-glucopyranoside inhibits the reaction [[Dietary Fats results in increased lipid oxidation] which results in increased abundance of Thiobarbituric Acid Reactive Substances], in Serum (PMID 30372826)
- cobaltiprotoporphyrin inhibits the reaction [Dietary Fats results in increased lipid oxidation], in Serum (PMID 25959017)
- cobaltiprotoporphyrin inhibits the reaction [[Dietary Fats results in increased lipid oxidation] which results in increased abundance of Malondialdehyde], in Serum (PMID 25959017)
- diaoxinxuekang inhibits the reaction [[Dietary Fats results in increased lipid oxidation] which results in increased abundance of Malondialdehyde], in Liver (PMID 37648050)
- Dichlorodiphenyl Dichloroethylene promotes the reaction [Dietary Fats results in increased lipid oxidation], in Liver (PMID 31022254)
- Dichlorodiphenyl Dichloroethylene promotes the reaction [[Dietary Fats results in increased lipid oxidation] which results in increased abundance of Malondialdehyde], in Liver (PMID 31022254)
- [Dietary Fats co-treated with Ethanol] results in increased lipid oxidation, in Hippocampus (PMID 30372842)
- [[Dietary Fats co-treated with Ethanol] results in increased lipid oxidation] which results in increased abundance of Malondialdehyde, in Hippocampus (PMID 30372842)
- [Dietary Fats co-treated with Streptozocin] results in increased lipid oxidation, in Plasma (PMID 36169646)
- [[Dietary Fats co-treated with Streptozocin] results in increased lipid oxidation] which results in increased abundance of Lipid Peroxides, in Plasma (PMID 36169646)
- [[Dietary Fats co-treated with Streptozocin] results in increased lipid oxidation] which results in increased abundance of Thiobarbituric Acid Reactive Substances, in Plasma (PMID 36169646)
- Dietary Fats results in increased lipid oxidation, in Serum (PMID 25959017, 30372826, 39265715)
- Dietary Fats results in increased lipid oxidation, in Kidney (PMID 30575243, 34081941, 39828067)
- Dietary Fats results in increased lipid oxidation, in Muscle, Skeletal, Mitochondria, Muscle (PMID 25686565)
- Dietary Fats results in increased lipid oxidation, in Islets of Langerhans (PMID 25228148)
- Dietary Fats results in increased lipid oxidation, in Liver (PMID 30575243, 30643537, 31022254)
- Dietary Fats results in increased lipid oxidation, in Hippocampus (PMID 30372842)
- Dietary Fats results in increased lipid oxidation, in Testis (PMID 32450208)
- [Dietary Fats results in increased lipid oxidation] which results in increased abundance of 4-hydroxy-2-nonenal, in Liver (PMID 30643537)
- [Dietary Fats results in increased lipid oxidation] which results in increased abundance of Malondialdehyde, in Serum (PMID 25959017, 39265715)
- [Dietary Fats results in increased lipid oxidation] which results in increased abundance of Malondialdehyde, in Muscle, Skeletal, Mitochondria, Muscle (PMID 25686565)
- [Dietary Fats results in increased lipid oxidation] which results in increased abundance of Malondialdehyde, in Islets of Langerhans (PMID 25228148)
- [Dietary Fats results in increased lipid oxidation] which results in increased abundance of Malondialdehyde, in Liver (PMID 30575243, 30643537, 31022254)
- [Dietary Fats results in increased lipid oxidation] which results in increased abundance of Malondialdehyde, in Kidney (PMID 30575243, 34081941, 39828067)
- [Dietary Fats results in increased lipid oxidation] which results in increased abundance of Malondialdehyde, in Hippocampus (PMID 30372842)
- [Dietary Fats results in increased lipid oxidation] which results in increased abundance of Malondialdehyde, in Testis (PMID 32450208)
- [Dietary Fats results in increased lipid oxidation] which results in increased abundance of Thiobarbituric Acid Reactive Substances, in Serum (PMID 30372826)
- Finasteride inhibits the reaction [[Dietary Fats results in increased lipid oxidation] which results in increased abundance of Malondialdehyde], in Serum (PMID 39265715)
- kaempferol inhibits the reaction [Dietary Fats results in increased lipid oxidation], in Serum (PMID 30372826)
- kaempferol inhibits the reaction [[Dietary Fats results in increased lipid oxidation] which results in increased abundance of Thiobarbituric Acid Reactive Substances], in Serum (PMID 30372826)
- Melatonin inhibits the reaction [[Dietary Fats co-treated with Ethanol] results in increased lipid oxidation], in Hippocampus (PMID 30372842)
- Melatonin inhibits the reaction [[[Dietary Fats co-treated with Ethanol] results in increased lipid oxidation] which results in increased abundance of Malondialdehyde], in Hippocampus (PMID 30372842)
- Melatonin inhibits the reaction [Dietary Fats results in increased lipid oxidation], in Hippocampus (PMID 30372842)
- Melatonin inhibits the reaction [[Dietary Fats results in increased lipid oxidation] which results in increased abundance of Malondialdehyde], in Hippocampus (PMID 30372842)
- naringenin-7-O-glucoside inhibits the reaction [Dietary Fats results in increased lipid oxidation], in Serum (PMID 30372826)
- naringenin-7-O-glucoside inhibits the reaction [[Dietary Fats results in increased lipid oxidation] which results in increased abundance of Thiobarbituric Acid Reactive Substances], in Serum (PMID 30372826)
- naringenin inhibits the reaction [Dietary Fats results in increased lipid oxidation], in Serum (PMID 30372826)
- naringenin inhibits the reaction [[Dietary Fats results in increased lipid oxidation] which results in increased abundance of Thiobarbituric Acid Reactive Substances], in Serum (PMID 30372826)
- nerolidol inhibits the reaction [[[Dietary Fats co-treated with Streptozocin] results in increased lipid oxidation] which results in increased abundance of Lipid Peroxides], in Plasma (PMID 36169646)
- nerolidol inhibits the reaction [[[Dietary Fats co-treated with Streptozocin] results in increased lipid oxidation] which results in increased abundance of Thiobarbituric Acid Reactive Substances], in Plasma (PMID 36169646)
- Orlistat inhibits the reaction [Dietary Fats results in increased lipid oxidation], in Testis (PMID 32450208)
- Orlistat inhibits the reaction [[Dietary Fats results in increased lipid oxidation] which results in increased abundance of Malondialdehyde], in Testis (PMID 32450208)
- Phosphocreatine inhibits the reaction [[Dietary Fats results in increased lipid oxidation] which results in increased abundance of Malondialdehyde], in Liver (PMID 37648050)
- Plant Extracts inhibits the reaction [Dietary Fats results in increased lipid oxidation], in Liver (PMID 30643537)
- Plant Extracts inhibits the reaction [Dietary Fats results in increased lipid oxidation], in Serum (PMID 30372826)
- Plant Extracts inhibits the reaction [[Dietary Fats results in increased lipid oxidation] which results in increased abundance of 4-hydroxy-2-nonenal], in Liver (PMID 30643537)
- Plant Extracts inhibits the reaction [[Dietary Fats results in increased lipid oxidation] which results in increased abundance of Malondialdehyde], in Liver (PMID 30643537)
- Plant Extracts inhibits the reaction [[Dietary Fats results in increased lipid oxidation] which results in increased abundance of Thiobarbituric Acid Reactive Substances], in Serum (PMID 30372826)
- Quercetin inhibits the reaction [Dietary Fats results in increased lipid oxidation], in Serum (PMID 30372826)
- Quercetin inhibits the reaction [[Dietary Fats results in increased lipid oxidation] which results in increased abundance of Thiobarbituric Acid Reactive Substances], in Serum (PMID 30372826)
- Resveratrol inhibits the reaction [Dietary Fats results in increased lipid oxidation], in Muscle, Skeletal, Mitochondria, Muscle (PMID 25686565)
- Resveratrol inhibits the reaction [[Dietary Fats results in increased lipid oxidation] which results in increased abundance of Malondialdehyde], in Muscle, Skeletal, Mitochondria, Muscle (PMID 25686565)
- taxifolin analog inhibits the reaction [Dietary Fats results in increased lipid oxidation], in Serum (PMID 30372826)
- taxifolin analog inhibits the reaction [[Dietary Fats results in increased lipid oxidation] which results in increased abundance of Thiobarbituric Acid Reactive Substances], in Serum (PMID 30372826)
- tin protoporphyrin IX inhibits the reaction [cobaltiprotoporphyrin inhibits the reaction [Dietary Fats results in increased lipid oxidation]], in Serum (PMID 25959017)
- tin protoporphyrin IX inhibits the reaction [cobaltiprotoporphyrin inhibits the reaction [[Dietary Fats results in increased lipid oxidation] which results in increased abundance of Malondialdehyde]], in Serum (PMID 25959017)
- Vildagliptin inhibits the reaction [Dietary Fats results in increased lipid oxidation], in Kidney (PMID 34081941)
- Vildagliptin inhibits the reaction [[Dietary Fats results in increased lipid oxidation] which results in increased abundance of Malondialdehyde], in Kidney (PMID 34081941)
- [Dietary Fats co-treated with Streptozocin] results in decreased locomotion involved in locomotory behavior (PMID 35702883)
- repaglinide inhibits the reaction [[Dietary Fats co-treated with Streptozocin] results in decreased locomotion involved in locomotory behavior] (PMID 35702883)
- [Dietary Sucrose co-treated with Dietary Fats] results in decreased locomotory behavior (PMID 30629985)
- [Dietary Sucrose co-treated with Dietary Fats] results in decreased maintenance of synapse structure, in Hippocampus (PMID 30629985)
- [Dietary Fats co-treated with Streptozocin] inhibits the reaction [Ovalbumin results in increased mast cell degranulation], in Lung, Bronchi (PMID 36547818)
- Metformin promotes the reaction [[Dietary Fats co-treated with Streptozocin] inhibits the reaction [Ovalbumin results in increased mast cell degranulation]], in Lung, Bronchi (PMID 36547818)
- Boron inhibits the reaction [Dietary Fats results in increased membrane lipid catabolic process], in Blood (PMID 36419211)
- Boron inhibits the reaction [Dietary Fats results in increased membrane lipid catabolic process], in Kidney (PMID 36419211)
- [Dietary Fats co-treated with Sucrose] results in increased membrane lipid catabolic process, in Serum (PMID 30461321)
- Dietary Fats results in increased membrane lipid catabolic process, in Blood (PMID 36419211)
- Dietary Fats results in increased membrane lipid catabolic process, in Kidney (PMID 36419211)
- gamma-sitosterol inhibits the reaction [Dietary Fats results in increased membrane lipid catabolic process], in Serum (PMID 30461321)
- APP protein promotes the reaction [Dietary Fats results in decreased memory] (PMID 29729307)
- Coconut Oil inhibits the reaction [APP protein promotes the reaction [Dietary Fats results in decreased memory]] (PMID 29729307)
- Coconut Oil inhibits the reaction [Dietary Fats promotes the reaction [APP protein results in decreased memory]] (PMID 29729307)
- Coconut Oil inhibits the reaction [Dietary Fats results in decreased memory] (PMID 29729307)
- Dietary Fats affects memory (PMID 37244597)
- Dietary Fats promotes the reaction [APP protein results in decreased memory] (PMID 29729307)
- Dietary Fats promotes the reaction [Sevoflurane affects memory] (PMID 35174938)
- Dietary Fats results in decreased memory (PMID 29729307)
- [Lead co-treated with Dietary Fats] affects memory (PMID 37244597)
- [Dietary Fats affects regulation of mitochondrial membrane potential] which results in increased mitochondrial depolarization, in Heart, Mitochondria (PMID 39265715)
- Dietary Fats results in increased mitochondrial depolarization, in Heart, Mitochondria (PMID 39265715)
- Dietary Fats results in decreased mitochondrial electron transport, succinate to ubiquinone, in Islets of Langerhans, Mitochondria (PMID 25228148)
- Dietary Fats results in decreased mitochondrial electron transport, ubiquinol to cytochrome c, in Liver (PMID 30643537)
- Plant Extracts inhibits the reaction [Dietary Fats results in decreased mitochondrial electron transport, ubiquinol to cytochrome c], in Liver (PMID 30643537)
- Dietary Fats results in decreased mitochondrial genome maintenance, in Muscle, Skeletal, Mitochondria, Muscle (PMID 25686565)
- Resveratrol inhibits the reaction [Dietary Fats results in decreased mitochondrial genome maintenance], in Muscle, Skeletal, Mitochondria, Muscle (PMID 25686565)
- [Dietary Fats results in increased mitochondrion organization] which results in increased mitochondrion, in Kidney Tubules, Proximal (PMID 39828067)
- Dietary Fats results in decreased mitochondrion morphogenesis, in Muscle, Skeletal, Mitochondria, Muscle (PMID 25686565)
- Resveratrol inhibits the reaction [Dietary Fats results in decreased mitochondrion morphogenesis], in Muscle, Skeletal, Mitochondria, Muscle (PMID 25686565)
- 7,3'-dihydroxy-4'-methoxyisoflavone inhibits the reaction [[Dietary Fats co-treated with Streptozocin] results in increased mitochondrion organization], in Kidney Tubules, Proximal, Epithelial Cells, Mitochondria (PMID 31726037)
- angelicae sinensis extract inhibits the reaction [Dietary Fats results in decreased mitochondrion organization], in Liver, Mitochondria (PMID 36989710)
- Cholecalciferol inhibits the reaction [Dietary Fats results in decreased mitochondrion organization], in Serum (PMID 29653100)
- [dapagliflozin co-treated with Vildagliptin] inhibits the reaction [Dietary Fats results in decreased mitochondrion organization], in Brain, Mitochondria (PMID 28807765)
- dapagliflozin inhibits the reaction [Dietary Fats results in decreased mitochondrion organization], in Brain, Mitochondria (PMID 28807765)
- [Dietary Fats co-treated with Streptozocin] results in increased mitochondrion organization, in Kidney Tubules, Proximal, Epithelial Cells, Mitochondria (PMID 31726037)
- Dietary Fats results in decreased mitochondrion organization, in Brain, Mitochondria (PMID 28807765)
- Dietary Fats results in decreased mitochondrion organization, in Liver (PMID 29653100)
- Dietary Fats results in decreased mitochondrion organization, in Liver, Mitochondria (PMID 36989710)
- Dietary Fats results in increased mitochondrion organization, in Kidney Tubules, Proximal (PMID 39828067)
- Resveratrol inhibits the reaction [Dietary Fats results in decreased mitochondrion organization], in Liver, Mitochondria (PMID 36989710)
- Vildagliptin inhibits the reaction [Dietary Fats results in decreased mitochondrion organization], in Brain, Mitochondria (PMID 28807765)
- [Dietary Fats co-treated with Ozone] affects mitophagy, in Lung (PMID 34299170)
- hesperetin inhibits the reaction [[[Streptozocin co-treated with Dietary Fats] affects monoatomic ion homeostasis] which results in decreased abundance of Potassium], in Serum (PMID 34922902)
- hesperetin inhibits the reaction [[[Streptozocin co-treated with Dietary Fats] affects monoatomic ion homeostasis] which results in decreased abundance of Sodium], in Serum (PMID 34922902)
- Plant Extracts inhibits the reaction [[[Streptozocin co-treated with Dietary Fats] affects monoatomic ion homeostasis] which results in decreased abundance of Potassium], in Serum (PMID 34922902)
- Plant Extracts inhibits the reaction [[[Streptozocin co-treated with Dietary Fats] affects monoatomic ion homeostasis] which results in decreased abundance of Sodium], in Serum (PMID 34922902)
- Quercetin inhibits the reaction [[[Streptozocin co-treated with Dietary Fats] affects monoatomic ion homeostasis] which results in decreased abundance of Potassium], in Serum (PMID 34922902)
- Quercetin inhibits the reaction [[[Streptozocin co-treated with Dietary Fats] affects monoatomic ion homeostasis] which results in decreased abundance of Sodium], in Serum (PMID 34922902)
- [Streptozocin co-treated with Dietary Fats] affects monoatomic ion homeostasis, in Serum (PMID 34922902)
- [[Streptozocin co-treated with Dietary Fats] affects monoatomic ion homeostasis] which results in decreased abundance of Potassium, in Serum (PMID 34922902)
- [[Streptozocin co-treated with Dietary Fats] affects monoatomic ion homeostasis] which results in decreased abundance of Sodium, in Serum (PMID 34922902)
- Dietary Fats affects multicellular organism aging, in Serum (PMID 30240538)
- [Dietary Fats affects multicellular organism aging] which results in increased expression of GATA4 protein modified form, in Myocytes, Cardiac (PMID 30240538)
- [Dietary Fats affects multicellular organism aging] which results in increased expression of GSN protein, in Myocytes, Cardiac (PMID 30240538)
- [Dietary Fats affects multicellular organism aging] which results in increased expression of TGFB1 protein, in Myocytes, Cardiac (PMID 30240538)
- GSN protein promotes the reaction [Dietary Fats affects multicellular organism aging], in Serum (PMID 30240538)
- Plant Preparations inhibits the reaction [Dietary Fats affects multicellular organism aging], in Myocytes, Cardiac (PMID 30240538)
- Plant Preparations inhibits the reaction [[Dietary Fats affects multicellular organism aging] which results in increased expression of GATA4 protein modified form], in Myocytes, Cardiac (PMID 30240538)
- Plant Preparations inhibits the reaction [[Dietary Fats affects multicellular organism aging] which results in increased expression of GSN protein], in Myocytes, Cardiac (PMID 30240538)
- Plant Preparations inhibits the reaction [[Dietary Fats affects multicellular organism aging] which results in increased expression of TGFB1 protein], in Myocytes, Cardiac (PMID 30240538)
- Plant Preparations inhibits the reaction [[Dietary Fats affects multicellular organism aging] which results in increased positive regulation of p38MAPK cascade], in Myocytes, Cardiac (PMID 30240538)
- Probucol inhibits the reaction [Dietary Fats affects multicellular organism aging], in Myocytes, Cardiac (PMID 30240538)
- Probucol inhibits the reaction [[Dietary Fats affects multicellular organism aging] which results in increased expression of GATA4 protein modified form], in Myocytes, Cardiac (PMID 30240538)
- Probucol inhibits the reaction [[Dietary Fats affects multicellular organism aging] which results in increased expression of GSN protein], in Myocytes, Cardiac (PMID 30240538)
- Probucol inhibits the reaction [[Dietary Fats affects multicellular organism aging] which results in increased expression of TGFB1 protein], in Myocytes, Cardiac (PMID 30240538)
- Probucol inhibits the reaction [[Dietary Fats affects multicellular organism aging] which results in increased positive regulation of p38MAPK cascade], in Myocytes, Cardiac (PMID 30240538)
- SB 203580 inhibits the reaction [Dietary Fats affects multicellular organism aging], in Serum (PMID 30240538)
- SB 203580 inhibits the reaction [[Dietary Fats affects multicellular organism aging] which results in increased expression of GATA4 protein modified form], in Myocytes, Cardiac (PMID 30240538)
- SB 203580 inhibits the reaction [[Dietary Fats affects multicellular organism aging] which results in increased positive regulation of p38MAPK cascade], in Serum (PMID 30240538)
- TGFB1 protein promotes the reaction [Dietary Fats affects multicellular organism aging], in Serum (PMID 30240538)
- TGFB1 protein promotes the reaction [[Dietary Fats affects multicellular organism aging] which results in increased expression of GATA4 protein modified form], in Myocytes, Cardiac (PMID 30240538)
- TGFB1 protein promotes the reaction [[Dietary Fats affects multicellular organism aging] which results in increased expression of GSN protein], in Myocytes, Cardiac (PMID 30240538)
- TGFB1 protein promotes the reaction [[Dietary Fats affects multicellular organism aging] which results in increased expression of TGFB1 protein], in Myocytes, Cardiac (PMID 30240538)
- TGFB1 protein promotes the reaction [[Dietary Fats affects multicellular organism aging] which results in increased positive regulation of p38MAPK cascade], in Serum (PMID 30240538)
- angelicae sinensis extract inhibits the reaction [Dietary Fats results in decreased NADH dehydrogenase (ubiquinone) activity], in Liver, Mitochondria (PMID 36989710)
- Dietary Fats results in decreased NADH dehydrogenase (ubiquinone) activity, in Liver, Mitochondria (PMID 36989710)
- 4-(2-methylthiophenyl)-N-(1,2,3,4-tetrahydronaphthalen-1-yl)-1-piperazinehexanamide inhibits the reaction [[Dietary Fats co-treated with Isoproterenol] results in increased necrotic cell death], in Heart (PMID 32329363)
- chebulagic acid inhibits the reaction [[Dietary Fats co-treated with Streptozocin] results in increased necrotic cell death], in Liver (PMID 34470562)
- Diazinon promotes the reaction [Dietary Fats results in increased necrotic cell death], in Hepatocytes (PMID 30359674)
- [Dietary Fats co-treated with Isoproterenol] results in increased necrotic cell death, in Heart (PMID 32329363)
- [Dietary Fats co-treated with Streptozocin] results in increased necrotic cell death, in Ganglia, Spinal (PMID 35702883)
- [Dietary Fats co-treated with Streptozocin] results in increased necrotic cell death, in Liver (PMID 34470562)
- Dietary Fats promotes the reaction [Diazinon results in increased necrotic cell death], in Hepatocytes (PMID 30359674)
- Dietary Fats promotes the reaction [Permethrin results in increased necrotic cell death], in Heart (PMID 34224971)
- Dietary Fats results in increased necrotic cell death, in Hepatocytes (PMID 30359674)
- Dietary Fats results in increased necrotic cell death, in Heart (PMID 32329363)
- repaglinide affects the reaction [[Dietary Fats co-treated with Streptozocin] results in increased necrotic cell death], in Ganglia, Spinal (PMID 35702883)
- repaglinide analog affects the reaction [[Dietary Fats co-treated with Streptozocin] results in increased necrotic cell death], in Ganglia, Spinal (PMID 35702883)
- [Dietary Fats co-treated with Streptozocin co-treated with Carbamazepine] results in increased negative regulation of adipose tissue development, in Abdominal Fat (PMID 35786680)
- [[Streptozocin co-treated with Carbamazepine] affects the susceptibility to Dietary Fats] which results in increased negative regulation of adipose tissue development, in Liver (PMID 35786680)
- bisphenol A promotes the reaction [Dietary Fats results in increased negative regulation of catalase activity], in Blood, Serum (PMID 35945320)
- [[Dietary Fats co-treated with Fructose] results in increased negative regulation of catalase activity] which results in decreased activity of CAT protein, in Liver (PMID 32547146)
- Dietary Fats results in increased negative regulation of catalase activity, in Blood, Serum (PMID 35945320)
- kukoamine B inhibits the reaction [[[Dietary Fats co-treated with Fructose] results in increased negative regulation of catalase activity] which results in decreased activity of CAT protein], in Liver (PMID 32547146)
- [Dichlorodiphenyl Dichloroethylene co-treated with Dietary Fats] results in increased negative regulation of cell population proliferation, in Intra-Abdominal Fat, Adipocytes, White (PMID 28572628)
- [Diethylhexyl Phthalate co-treated with Dietary Fats] results in increased negative regulation of cholesterol biosynthetic process, in Liver (PMID 31732953)
- [Diethylhexyl Phthalate co-treated with Dietary Fats] results in increased negative regulation of cholesterol biosynthetic process, in Liver, Adipose Tissue (PMID 31262386)
- [bisphenol A co-treated with Dietary Fats] results in increased negative regulation of citrulline biosynthetic process, in Kidney (PMID 31489946)
- Dietary Fats inhibits the reaction [Chlorpyrifos results in increased negative regulation of epinephrine secretion], in Serum (PMID 31400786)
- Dietary Fats affects negative regulation of flagellated sperm motility, in Testis (PMID 23747427)
- [bisphenol A co-treated with Dietary Fats] results in increased negative regulation of glutathione biosynthetic process, in Blood, Serum (PMID 35945320)
- [Dietary Fats co-treated with Fructose] results in increased negative regulation of glutathione peroxidase activity, in Liver (PMID 32547146)
- Dietary Fats results in increased negative regulation of glutathione peroxidase activity, in Testis (PMID 32450208)
- kukoamine B inhibits the reaction [[Dietary Fats co-treated with Fructose] results in increased negative regulation of glutathione peroxidase activity], in Liver (PMID 32547146)
- Orlistat inhibits the reaction [Dietary Fats results in increased negative regulation of glutathione peroxidase activity], in Testis (PMID 32450208)
- [Diethylhexyl Phthalate co-treated with Dietary Fats] results in increased negative regulation of high-density lipoprotein particle clearance, in Blood, Serum (PMID 31262386)
- Dietary Fats results in increased negative regulation of hydrolase activity, in Liver, Hepatocytes, Cells, Cultured (PMID 29097212)
- esculetin inhibits the reaction [[Streptozocin co-treated with Dietary Fats] results in increased negative regulation of insulin secretion], in Plasma (PMID 28946194)
- [Streptozocin co-treated with Dietary Fats] results in increased negative regulation of insulin secretion, in Plasma (PMID 28946194)
- bisphenol A promotes the reaction [Dietary Fats results in increased negative regulation of low-density lipoprotein particle clearance], in Blood, Serum (PMID 35945320)
- Dietary Fats results in increased negative regulation of low-density lipoprotein particle clearance, in Blood, Serum (PMID 35945320, 38216941)
- [Diethylhexyl Phthalate co-treated with Dietary Fats] results in increased negative regulation of low-density lipoprotein particle clearance, in Adipose Tissue (PMID 31732953)
- [Diethylhexyl Phthalate co-treated with Dietary Fats] results in increased negative regulation of low-density lipoprotein particle clearance, in Blood, Serum (PMID 31262386)
- Fenofibrate inhibits the reaction [Dietary Fats results in increased negative regulation of low-density lipoprotein particle clearance], in Blood, Serum (PMID 38216941)
- hugan qingzhi inhibits the reaction [Dietary Fats results in increased negative regulation of low-density lipoprotein particle clearance], in Blood, Serum (PMID 38216941)
- Dietary Fats results in increased negative regulation of mitochondrial electron transport, NADH to ubiquinone, in Liver (PMID 30643537)
- Plant Extracts inhibits the reaction [Dietary Fats results in increased negative regulation of mitochondrial electron transport, NADH to ubiquinone], in Liver (PMID 30643537)
- [Dietary Sucrose co-treated with Dietary Fats] results in increased negative regulation of mitochondrion organization, in Hippocampus (PMID 30629985)
- Dietary Fats results in increased negative regulation of morphogenesis of an epithelium, in Seminiferous Epithelium (PMID 32450208)
- Orlistat inhibits the reaction [Dietary Fats results in increased negative regulation of morphogenesis of an epithelium], in Seminiferous Epithelium (PMID 32450208)
- Canrenoic Acid inhibits the reaction [[Diethylnitrosamine co-treated with Dietary Fats] results in increased negative regulation of organ growth], in Kidney (PMID 30298849)
